# TRGV2
Organism: Homo sapiens
Identifier: A0A075B6R0
Protein name: T cell receptor gamma variable 2

Regulation collected from pathway and interaction resources:
1. FOXP3 (Forkhead box protein P3) regulates transcription of TRGV2 [HTRIdb; PMID 20554955]

Intercellular roles and location: extracellular, plasma membrane, receptor